Pathway figure: Cardiovascular/Stroke Risk Stratification in Parkinson’s Disease Patients Using Atherosclerosis Pathway and Artificial Intelligence Paradigm: A Systematic Review
Paper: Cardiovascular/Stroke Risk Stratification in Parkinson’s Disease Patients Using Atherosclerosis Pathway and Artificial Intelligence Paradigm: A Systematic Review. Jasjit S. Suri, et al. Metabolites. 2022 Apr;12(4):312. PMC9033076, F6

Caption: The biological link between PD and CVD. RoS: reactive oxides stress, ICAM: intercellular adhesion molecule, VCAM: vascular cell adhesion molecule, DM: Diabetes mellitus, NO: nitric oxide, OxLDL: oxidation of low-density lipoprotein; Up Arrow: depicts increase; Down Arrow: depicts decrease.
